Biosynthesis of ansamycins (pathway)

ModelSEED model template for human. Each reaction is followed by the functional roles that bring it into a model.

Kanosamine 6-phosphate <=> Aminofructose 6-phosphate (rxn04442; conditional)
ribose-5-phosphate + Aminofructose 6-phosphate <=> Sedoheptulose7-phosphate + Iminoerythrose 4-phosphate (rxn04443; conditional)
H2O + Phosphoenolpyruvate + Iminoerythrose 4-phosphate <=> Phosphate + AminoDAHP (rxn04444; gapfilling)
AminoDAHP <=> Phosphate + AminoDHQ (rxn04445; gapfilling)
AminoDHQ <=> H2O + AminoDHS (rxn04446; gapfilling)
AminoDHS <=> H2O + H+ + AHBA (rxn04448; conditional)
NAD + UDP-glucose <=> NADH + H+ + UDP-3-ketoglucose (rxn04447; gapfilling)
Proansamitocin => 19-Chloroproansamitocin (rxn16692; gapfilling)
20-O-Methyl-19-chloroproansamitocin => 19-Chloroproansamitocin (rxn16693; gapfilling)
Carbamoylphosphate + 20-O-Methyl-19-chloroproansamitocin <=> Phosphate + N-Demethyl-desepoxymaytansinol (rxn16694; gapfilling)
Isobutyryl-CoA + N-Demethyl-desepoxymaytansinol => CoA + N-Demethyl-desepoxyansamitocin P-3 (rxn16695; gapfilling)
N-Demethyl-desepoxyansamitocin P-3 => N-Demethylansamitocin P-3 (rxn16696; gapfilling)
S-Adenosyl-L-methionine + N-Demethylansamitocin P-3 <=> S-Adenosyl-homocysteine + H+ + C15003P3 (rxn16697; gapfilling)
Carbamoylphosphate + Ansamitocinoside P-3 <=> Phosphate + 4''-O-Carbamoyl ansamitocinoside P-3 (rxn16699; gapfilling)
Aminofructose 6-phosphate + alpha-D-Ribose 5-phosphate <=> Sedoheptulose7-phosphate + Iminoerythrose 4-phosphate (rxn15630; gapfilling)
UDP-glucose + N-Demethylansamitocin P-3 <=> UDP + H+ + Ansamitocinoside P-3 (rxn16698; gapfilling)